C26-acid (cpd16799) in ModelSEED biochemistry

Formed in:
- C26-acid [outside] <=> C26-acid [inside] (rxn13162)
Consumed in:
- ATP + CoA + C26-acid <=> PPi + AMP + C26-CoA (rxn12946)